Reaction: ATP(4-) (CHEBI:30616) + acetate (CHEBI:30089) => acetyl phosphate(2-) (CHEBI:22191) + ADP(3-) (CHEBI:456216)

Catalytic residues:
- Asn7 (Asn7 in PDB 1g99 chain A, CATH 3.30.420.40): metal ligand
- Glu384 (Glu384 in PDB 1g99 chain A, CATH 3.30.420.40): metal ligand
- His180 (His180 in PDB 1g99 chain A, CATH 3.30.420.40): electrostatic stabiliser, polar interaction
- Arg91 (Arg91 in PDB 1g99 chain A, CATH 3.30.420.40): electrostatic stabiliser, polar interaction
- Arg241 (Arg241 in PDB 1g99 chain A, CATH 3.30.420.40): electrostatic stabiliser, polar interaction

Mechanism proposal 1 (rating 3 of 3): The proposed mechanism is an in-line single displacement reaction where the acetate acts as the nucleophile to attack the gamma phosphate of ATP, resulting in acetyl phosphate and ADP. For this reaction to take place, a magnesium ion, His180, Arg241 and Arg91 are important in stabilising the reaction transition state.
Step 1. Acetate's carboxyl group acts as a nucleophile and attacks and displaces the gamma-phosphate on ATP via a trigonal bypyramidal transition state.
Chemical components: overall reactant used, overall product formed, bimolecular nucleophilic substitution
References: (PMID:11133963); (PMID:11562377); (PMID:15647264)

The enzyme is acetate kinase (EC 2.7.2.1), M-CSA entry 643. Reference protein: ackA (P38502) of Methanosarcina thermophila.
Acetate kinase is a key enzyme for many methanogenic bacteria as it is able to catalyse the interconversion of acetate and acetyl phosphate using the removal of a phosphate from ATP. Structural analysis of the enzyme from Methanosarcina thermophila, an Archaea, shows that it is a member of the sugar kinase superfamily which includes hexokinase, and geochemical studies suggest that it is most likely to be the urkinase- the ancestor of all of the members of the superfamily.
